Actin-related protein 2/3 complex, ARPC1B-ACTR3B-ARPC5L variant
Organism: Homo sapiens
Complex Portal accession: CPX-2668
Assembly: Heteroheptamer

Assembles branched actin networks capable of generating protrusive force and resisting mechanical deformation by stimulating new filament growth from the side of existing actin filaments associated with regions of the plasma membrane. Purified Arp2/3 complex is inactive but stimulates rapid actin polymerization in the presence of activator proteins, the most potent type being the VCA (Verprolin, cofilin, acidic) domain-containing Wiskott-Aldrich syndrome protein (WASP) family members. The Arp2/3 complex appears to bind VCA and an existing actin filament in a cooperative manner. Upon activation, ACTR2 and ACTR3B move into the side-by-side arrangement of consecutive actin subunits along the short pitch helical axis of an actin filament, mimicking a filamentous actin dimer and creating a template for new filament assembly. The process appears to be ATP-dependent.

Properties: The ARPC1A/B and ARPC5/5L isoforms differentially affect the actin nucleating properties of the Arp2/3 complex and the stability of the branched filament networks generated by it. Complexes containing ARPC1B and ARPC5L are significantly better at promoting actin assembly than those with ARPC1A and ARPC5 and the resulting networks are disassembled more slowly. This may be due looser, less structured N-terminal region of ARPC5L which may effect ATP binding.

Gene Ontology: actin binding (GO:0003779); ATP binding (GO:0005524); Arp2/3 protein complex (GO:0005885); actin cytoskeleton (GO:0015629); Arp2/3 complex-mediated actin nucleation (GO:0034314)

Components:
ARPC2 (Actin-related protein 2/3 complex subunit 2, UniProt O15144), 1 copy
ARPC3 (Actin-related protein 2/3 complex subunit 3, UniProt O15145), 1 copy
ARPC4 (Actin-related protein 2/3 complex subunit 4, UniProt P59998), 1 copy
ACTR2 (Actin-related protein 2, UniProt P61160), 1 copy
ARPC1A (Actin-related protein 2/3 complex subunit 1A, UniProt Q92747), 1 copy
ARPC5L (Actin-related protein 2/3 complex subunit 5-like protein, UniProt Q9BPX5), 1 copy
ACTR3B (Actin-related protein 3B, UniProt Q9P1U1), 1 copy

Reactome: R-HSA-8868713
Evidence: biological system reconstruction evidence based on paralogy evidence used in manual assertion (ECO:0005546)
References: PMID 26655834, PMID 32661131